Organism: Homo sapiens

Regulation collected from pathway and interaction resources:
TP63 (Tumor protein 63) induces transcription of [this gene product] [HTRI, HTRIdb, DoRothEA confidence D; PMID 17521434]
Transcription factors without a cited paper, each regulates transcription of [this gene product]: E2F1 [PAZAR, RegNetwork, TRED, DoRothEA confidence A]

Intercellular roles and location: cell surface, extracellular, intracellular, plasma membrane, receptor, transmembrane

Target: GPR158
Identifier: Q5T848
Protein name: Metabotropic glycine receptor